Reaction: H2O + O-Demethylfonsecin <-> Acetoacetate + 1,3,6,8-Naphthalenetetrol (SABIO-RK)

Aspergillus fumigatus: In ketonic substances (EC 3.7.1), ayg1 (Q4WZB3). Source: Hydrolytic polyketide shortening by ayg1p, a novel enzyme involved in fungal melanin biosynthesis (PMID 15310761).
  H2O + O-Demethylfonsecin => 1,3,6,8-Naphthalenetetrol + Acetoacetate
  H2O + O-Demethylfonsecin => Acetoacetate + 1,3,6,8-Naphthalenetetrol; inhibited by 2-Acetyl-1,3,6,8-tetrahydroxynaphthalene